Pathway: L-phenylalanine biosynthesis
Organism: Mycolicibacterium paratuberculosis (strain ATCC BAA-968 / K-10) (Mycobacterium paratuberculosis)

Class: Amino-acid biosynthesis

Sub-pathway: phenylpyruvate from prephenate
Step 1 of 1: Prephenate dehydratase, gene pheA (MAP_0193), UniProt Q745J2, EC 4.2.1.51
  prephenate + H(+) = 3-phenylpyruvate + CO2 + H2O [RHEA:21648]
